MNXR199500: xylose isomerase

Reaction: beta-L-ribulofuranose (MNXM1371693) = L-arabinofuranose (MNXM730692)
Mass and charge balanced.
Compounds:
- beta-L-ribulofuranose (MNXM1371693; metacycM:CPD-24959), C5H10O5, charge 0, SMILES OC[C@]1(O)OC[C@H](O)[C@@H]1O
- L-arabinofuranose (MNXM730692; chebi:6178), C5H10O5, charge 0, SMILES OC[C@@H]1OC(O)[C@H](O)[C@H]1O
EC numbers: 5.3.1.5 (xylose isomerase)

The same reaction in each source database:
- MetaCyc RXN-22739: L-arabinofuranose <=> L-ribulofuranose
